Reaction: H2O + Amylose <-> beta-D-Glucose + Amylose (SABIO-RK)

Athelia rolfsii: glucan 1,4-alpha-glucosidase (EC 3.2.1.3). Source: Purification and properties of the raw-starch-digesting glucoamylases from Corticium rolfsii (PMID 9802217).
  H2O + Amylose => beta-D-Glucose + Amylose; rate law Michaelis-Menten; pH 4.5, 30 °C; Km(Amylose) 2.1e-06 M, Vmax 0.115 g/(s g
  Amylose + H2O => Amylose + beta-D-Glucose; rate law Michaelis-Menten; pH 4.5, 30 °C; Vmax 0.1067 g/(s g, Km(Amylose) 2.2e-06 M
  Amylose + H2O => beta-D-Glucose + Amylose; rate law Michaelis-Menten; pH 4.5, 30 °C; Km(Amylose) 6.3e-05 M, Vmax 0.1533 g/(s g
  Amylose + H2O => beta-D-Glucose + Amylose; rate law Michaelis-Menten; pH 4.5, 30 °C; Vmax 0.1583 g/(s g, Km(Amylose) 6.5e-05 M
Athelia rolfsii: glucan 1,4-alpha-glucosidase (EC 3.2.1.3), Q12596. Source: Purification and properties of the raw-starch-digesting glucoamylases from Corticium rolfsii (PMID 9802217).
  Amylose + H2O => Amylose + beta-D-Glucose; rate law Michaelis-Menten; pH 4.5, 30 °C; Vmax 0.115 g/(s g, Km(Amylose) 2.1e-06 M
Bacteroides thetaiotaomicron: glucan 1,4-alpha-glucosidase (EC 3.2.1.3).
  H2O + Amylose => beta-D-Glucose + Amylose; rate law Michaelis-Menten; recombinant; pH 6.5, 37 °C; kcat/Km(Amylose) 4.66e+04 M^-1 s^-1, kcat 321 ± 9.71 s^-1, Km(Amylose) 0.00689 ± 0.00045 M, concentration(unknown compound) 2.4e-09 to 1.2e-08 M